MNXR158751: Acyl Coenzyme A:Cholesterol O-Acyltransferase

Reaction: Cholesterol-Ester-8,11,14,17-Eico (MNXM1092253) + CoA (MNXM727276) = (8Z,11Z,14Z,17Z)-eicosatetraenoyl-CoA (MNXM1104574) + cholesterol (MNXM726122)
Not balanced or not checked.
Compounds:
- Cholesterol-Ester-8,11,14,17-Eico (MNXM1092253; biggM:M01480)
- CoA (MNXM727276; chebi:57287), C21H32N7O16P3S, charge -4, SMILES CC(C)(COP(=O)([O-])OP(=O)([O-])OC[C@H]1O[C@@H](N2C=NC3=C2N=CN=C3N)[C@H](O)[C@@H]1OP(=O)([O-])[O-])[C@@H](O)C(=O)NCCC(=O)NCCS
- (8Z,11Z,14Z,17Z)-eicosatetraenoyl-CoA (MNXM1104574; chebi:74265), C41H62N7O17P3S, charge -4, SMILES CC/C=C\C/C=C\C/C=C\C/C=C\CCCCCCC(=O)SCCNC(=O)CCNC(=O)[C@H](O)C(C)(C)COP(=O)([O-])OP(=O)([O-])OC[C@H]1O[C@@H](N2C=NC3=C2N=CN=C3N)[C@H](O)[C@@H]1OP(=O)([O-])[O-]
- cholesterol (MNXM726122; chebi:16113), C27H46O, charge 0, SMILES CC(C)CCC[C@@H](C)[C@H]1CC[C@H]2[C@@H]3CC=C4C[C@@H](O)CC[C@]4(C)[C@H]3CC[C@]12C

The same reaction in each source database:
- BiGG HMR_3663 (Acyl Coenzyme A:Cholesterol O-Acyltransferase): Coenzyme A + Cholesterol-Ester-8,11,14,17-Eico = Chsterol c + Eicosatetranoyl coenzyme A
